N-(3-((5-cyano-6-methylpyridin-2-yl)oxy)-2,2,4,4-tetramethylcyclobutyl)imidazo(1,2-a)pyrimidine-3-carboxamide
organism not stated, Comparative Toxicogenomics Database, MeSH C569677

Interactions in context:
- N-(3-((5-cyano-6-methylpyridin-2-yl)oxy)-2,2,4,4-tetramethylcyclobutyl)imidazo(1,2-a)pyrimidine-3-carboxamide binds to and results in decreased activity of AR protein (PMID 21955208)
